CTNND2: innate immunity interactions
Curated in InnateDB. Organism: Homo sapiens.

- CTNND2 physically associates with Cttn (physical association). anti tag coimmunoprecipitation, fibroblast, kidney, PMID 12835311
- CTNND2 physically associates with Cttn (physical association). coimmunoprecipitation, fibroblast, kidney, PMID 12835311